Atg1/ULK1 protein kinase complex
Organism: Schizosaccharomyces pombe 972h-
Complex Portal accession: CPX-25773

Central regulator of autophagy initiation. Essential for recruitment of Atg proteins to the pre-autophagosomal structure, the putative site for autophagosome formation, under starvation condition, resulting in the sequestration of cytoplasmic proteins and organelles for bulk degradation.

Properties: atg11-mediated dimerization of atg1 activates its kinase activity through cis-autophosphorylation.

Gene Ontology: Atg1/ULK1 kinase complex (GO:1990316); protein serine/threonine kinase activity (GO:0004674); response to starvation (GO:0042594)

Components:
atg101 (Autophagy-related protein 101, UniProt O13978)
taf1 (Taz1-interacting factor 1, UniProt O14261)
atg13 (Autophagy protein 13, UniProt O36019)
atg17 (Autophagy-related protein 17, UniProt O42651)
atg1 (Serine/threonine-protein kinase atg1, UniProt Q9Y7T4)

EC: 2.7.11.1
Rhea reactions: RHEA:17989, RHEA:46608
PDB structures: 4YK8
Evidence: biological system reconstruction evidence based on inference from background scientific knowledge used in manual assertion (ECO:0005547)
References: PMID 32909946, PMID 35406650, PMID 34499173, PMID 26030876